lisofylline
Rattus norvegicus, Comparative Toxicogenomics Database, MeSH C025189

Effects on cell and tissue processes:
- lisofylline inhibits the reaction [Phenylephrine results in increased vasoconstriction], in Tail, Arteries, Muscle, Smooth, Vascular (PMID 16119005)
